Text mining of the figure suggests these Homo sapiens genes: TNF, SP1, IL6, CXCL2, OSM, VEGFA, KDR, HGF, AMHR2, IL6ST, LTA, LTBR, IL9, FAS, LEP, LEPR, NPS, TSLP, IL20, EDA, EDAR, PRL, IL23A, TPO

Caption: Cytokine-cytokine receptor interaction. DEGs identified on day 3 postinfection involved in this pathway are indicated with red stars, as identified by DAVID bioinformatics software. Green shading represents the completeness of the pathway identified within the Gallus gallus genome.
Paper: Transcriptional Profiling of the Chicken Tracheal Response to Virulent Mycoplasma gallisepticum Strain Rlow. J. Beaudet, et al. Infect Immun. 2017 Oct;85(10):e00343-17. PMC5607433, F5
Pathway figure: Cytokine-cytokine receptor interaction
